Organisms with evidence: not recorded in this copy
Source: MetaCyc

Steps:
1. UDP-α-D-glucose + daphnetin => H+ + daphnin + UDP (EC 2.4.1.104)
   enzyme: daphnetin 7-O-glucosyltransferase, gene not recorded (protein UDPG:o-dihydroxycoumarin 7-O-glucosyltransferase)
   follows step 2
2. daphnin + H2O => daphnetin + D-glucopyranose (EC 3.2.1.-)
   enzyme: daphnin transglucosylase (β-glucosidase activity), gene not recorded; inhibited by Cu2+, Hg2+, D-glucono-1,5-lactone

The pathway described above is: daphnin interconversion

Identifier: PWY-7056
Pathway class: Coumarins Biosynthesis; Metabolite Interconversion
Linked pathways: daphnetin -> daphnetin modification
Expected taxonomic range: Spermatophyta
Expected taxonomic range: Spermatophyta
